Relations of Homo sapiens RPS3AP6 in Comparative Toxicogenomics Database, through Pathway Commons

RPS3AP6 is affected by ursodeoxycholic acid [PMID 18422935].